fermentation to 2-methylbutanoate

6 reactions in ModelSEED biochemistry, ordered through shared intermediates.

1. Acetyl-CoA:propanoate CoA-transferase (rxn00677): Acetyl-CoA + Propionate <=> Acetate + Propionyl-CoA. EC 2.8.3.1; dG'0 1.8 +/- 2.1 kcal/mol (dGPredictor)
2. acetyl-CoA:propanoyl-CoA 2-C-acetyltransferase (rxn00676): Acetyl-CoA + Propionyl-CoA <=> CoA + 2-Methylacetoacetyl-CoA. EC 2.3.1.16, 2.3.1.9; dG'0 8.5 +/- 0.8 kcal/mol (eQuilibrator)
3. (2S,3S)-3-hydroxy-2-methylbutanoyl-CoA:NAD+ oxidoreductase (rxn02933): NAD + 2-methyl-3-hydroxy-butyryl-CoA <=> NADH + H+ + 2-Methylacetoacetyl-CoA. EC 1.1.1.178, 1.1.1.35; dG'0 6.4 +/- 0.3 kcal/mol (eQuilibrator)
4. (2S,3S)-3-Hydroxy-2-methylbutanoyl-CoA hydro-liase (rxn02934): 2-methyl-3-hydroxy-butyryl-CoA <=> H2O + Tiglyl-CoA. EC 4.2.1.17; dG'0 -0.2 +/- 0.5 kcal/mol (eQuilibrator)
5. 2-methyl branched chain acyl-CoA dehydrogenase (rxn17390): 2-Methylbutyryl-CoA + ETF-Oxidized <=> Tiglyl-CoA + ETF-Reduced. EC 1.3.8.-, 1.3.8.5
6. 2-methylbutanoyl-CoA thioesterase (rxn42485): H2O + 2-Methylbutyryl-CoA => CoA + H+ + 2-Methylbutyrate. dG'0 -7.0 +/- 0.4 kcal/mol (eQuilibrator)

Classes: Fermentation to Short-Chain Fatty Acids; ; Generation of Precursor Metabolite and Energy